Toll pathway 12 06 2013 (SBML model, repository sybila/biodivine-boolean-models)

Toll was initially discovered as an essential component of the pathway that establishes the dorsal, ventral axis of the early Drosophila embryo. If any component in that genetic pathway is missing, no ventral or lateral cell types develop and the resulting embryos lack all mesoderm and the entire nervous system (Anderson et al., 2000). Fungal and Gram-positive bacterial infections in Drosophila also stimulate the Toll pathway. Activation of Toll leads to recruitment of three cytoplasmic proteins, which are MYD88, Tube and Pelle, to form the signalling complex underneath the cell membrane (Sun et al, 2004). Subsequently, through interactions via death domains, assembly of the signalling complex containing MYD88, Tube and Pelle occurs (Sun et al, 2004; Tanji et al, 2005). From this complex, signalling proceeds through the phosphorylation and degradation of the Drosophila IkB factor Cactus. In non signaling conditions, Cactus is bound to Dorsal or Dorsal-related immunity factor (DIF), inhibiting their activity and nuclear localization. Pelle is the only kinase reported for Cactus phosphorylation. After phosphorylation, nuclear translocation of Dorsal/DIF leads to activation of transcription of several sets of target genes. (Tanji et al, 2005; Minakhina et al, 2006; Valanne et al, 2011). To reproduce pathway signalling dynamics, we define two initial states corresponding to no signalling conditions (no ligand binding) and to signalling conditions (binding of SPZ to the receptor Toll).


Species
- Necrotic or Serpin: symbol Nec; levels 0-1; fixed. The necrotic (nec) gene encodes a proteinase inhibitor of the serpin family (serine proteinase inhibitor). NEC controls a proteolytic cascade which activates the innate immune response to fungal and Gram+ bacterial infections. In nec null mutants, the Toll-mediated immune response is constitutively activated (constitutive expression of cleaved SPZ and constitutive expression of Drosomycin), even in the absence of infection, implying that NEC continually restrains this immune response. (Levashina et al, 1999; Takeda et al, 2003).
- Spaetzle: symbol Spz; levels 0-1. Spatzle (SPZ) is synthesized and secreted as an inactive precursor consisting of a prodomain and a C-terminal region (C-106). In DV patterning, SPZ is processed into its active C-106 form by a serine protease cascade including Nudel, Gastrulation Defective, Snake, and Easter. In addition, sulfotransferase Pipe is required independently of the protease cascade to activate Easter. In microbe recognition, SPZ- processing enzyme (SPE) is responsible for SPZ cleavage. It has been showed that a truncated SPZ can bind to Toll and activate the Toll pathway, demonstrating that SPZ probably acts as a li
- Toll: levels 0-1. Drosophila Toll receptor family comprises nine members. Their extracellular domain is composed of leucine-rich repeats (LRRs) flanked by small domains characterised by specific arrangement of cystein residues, whereas the intracytoplasmic domain shows striking similarities with the cytoplasmic tail of the interleukin-1 (IL-1) receptor. On the one hand, the function of Toll consisted in the regulation of the expression of antimicrobial peptides, which are strongly induced in the fat body in response to septic injury. On the other hand, Toll is involved in the establishment of the dorso-ventral
- MyD88: levels 0-1. MyD88 and Tube act as adaptor proteins. The TIR interleukin-1 receptor domain of Toll binds to the TIR domain of MyD88, however, binding occurs only when the receptor is active. MyD88 and Pelle do not come into contact with each other. Instead, two distinct surfaces in the adaptor protein Tube separately bind MyD88 and Pelle. (Sun et al, 2002; Dunne et al, 2003; Sun et al. 2004)
- Tube: levels 0-1. Tube is an adaptor that functions downstream of Toll and upstream of Pelle. Tube recruits the Pelle kinase to the complex formed with toll, thereby increasing the Pelle concentration. (Minakhina et al, 2006)
- Pelle: levels 0-1. Pelle is a serine, threonine kinase. Increased local concentration of Pelle might lead to trans-phosphorylation and stimulation of the Pelle kinase activity. Ativated Pelle acts on cytoplasmic Dorsal, Cactus and DIF protein complexes. Pelle has been shown to auto-phosphorylate himself and to phosphorylate Toll and Tube. (Tanji et al, 2005; Minakhina et al, 2006).
- Supernumary limbs: symbol Slmb; levels 0-1; fixed. Supernumary limbs (SLMB) defined a phosphopeptide motif to target proteins for ubiquitination and subsequent proteolysis (ubiquitin-proteasome pathway). Slmb is an important regulator of several developmental pathways, in particular the Wingless, Hedgehog and Toll pathways.
- Cactus: levels 0-1. From the oligomeric MyD88-Tube-Pelle complex, Toll signalling proceeds to the phosphorylation and degradation of the Drosophila IkB factor Cactus. In non signaling conditions, Cactus is bound to Dorsal and/or DIF, inhibiting their activity and nuclear localization. So, the nuclear translocation of both Dorsal and DIF requires Cactus degradation. To be degraded, Cactus is phosphorylated by Pelle. After signal-induced degradation of Cactus, DIF and Dorsal translocate to the nucleus and activate the expression of antimicrobial peptide genes. (Tanji et al, 2005; Valanne et al, 2011)
- Dif: levels 0-1. DIF was identified as a dorsal-related immune responsive gene that does not participate in dorsal ventral patterning. Instead, it mediates an immune response in Drosophila larvae and interacts with Cactus. Dorsal and DIF are redundant in larvae and can form heterodimers. (Weber et al., 2003; Minakhina et al, 2006; Valanne et al, 2011).
- Dorsal: levels 0-1. Threshold levels of Dorsal control the expression of zygotic genes. Dorsal-mediated gene expression represents the transition from maternal to zygotic control of dorsal ventral patterning in the Drosophila embryo. This asymmetry is transmitted to the embryo through the interaction of two groups of genes. One group is expressed specifically on the ventral side of the follicle cells that surround the oocyte and secrete the egg membranes. The other group is mainly made up of the genes gastrulation defective, snake and easter, all three encoding serine proteases. The proteases form an activation c
- target genes: symbol Targets; levels 0-1. The Toll pathway is involved in several developmental processes (dorso-ventral patterning, apoptosis, oogenesis, cardiac development) and in the immune response.

Logical rules
- Spaetzle: level 1 if Nec = 0; otherwise 0
   inputs: Necrotic or Serpin (inhibits)
- Toll: level 1 if Spz = 1; otherwise 0
   inputs: Spaetzle (activates)
- MyD88: level 1 if Toll = 1; otherwise 0
   inputs: Toll (activates)
- Tube: level 1 if MyD88 = 1; otherwise 0
   inputs: MyD88 (activates)
- Pelle: level 1 if Tube = 1; otherwise 0
   inputs: Tube (activates)
- Cactus: level 1 if Pelle = 0 or Pelle = 1 and Slmb = 0; otherwise 0
   inputs: Pelle (inhibits), Supernumary limbs (inhibits)
- Dif: level 1 if Cactus = 0; otherwise 0
   inputs: Cactus (inhibits)
- Dorsal: level 1 if Cactus = 0; otherwise 0
   inputs: Cactus (inhibits)
- target genes: level 1 if Dif = 0 and Dorsal = 1 or Dif = 1; otherwise 0
   inputs: Dif (activates), Dorsal (activates)